EC 3.5.1.46: 6-aminohexanoate-oligomer exohydrolase (BRENDA) (part 1 of 2)
Reaction: N-(6-aminohexanoyl)-6-aminohexanoate + H2O = 2 6-aminohexanoate
Class: Hydrolases > Acting on carbon-nitrogen bonds, other than peptide bonds > In linear amides
Synonyms: 6-aminohexanoic acid oligomer hydrolase, EII, EII', Nylon oligomers degrading enzyme EII, Nylon oligomers degrading enzyme EII', nylon oligomer hydrolase, 6-aminohexanoate oligomer hydrolase, NylCA, NylCK, NylCP2, Hyb-24DN, nylon-oligomer degrading enzyme, NylB, 6-aminohexanoate-dimer hydrolase, N-(6-aminohexanoyl)-6-aminohexanoate amidohydrolase, 6-aminohexanoate dimer hydrolase, Ahx dimer hydrolase, Hyb-24
KEGG pathways: Microbial metabolism in diverse environments
MetaCyc pathways: nylon-6 oligomer degradation

Protein in Flavobacterium sp.: studied in [Kanagawa 1993, Fujiyama 1991, Hatanaka 1991, Kinoshita 1982, Kinoshita 1981]; nylB' (P07062) [Negoro 2007]
Substrates and products in Flavobacterium sp.: N-(6-aminohexanoyl)-6-aminohexanoate + H2O -> 6-aminohexanoate + 6-aminohexanoate [Kanagawa 1993, Kinoshita 1982, Kinoshita 1981]; N-6-aminohexanoate pentamer + H2O -> 6-aminohexanoate + ? [Kanagawa 1993, Kinoshita 1982, Kinoshita 1981]; N-6-aminohexanoate tetramer + H2O -> 6-aminohexanoate + N-6-aminohexanoate trimer [Kanagawa 1993, Kinoshita 1982, Kinoshita 1981]; N-6-aminohexanoate trimer + H2O -> 6-aminohexanoate + N-(6-aminohexanoyl)-6-aminohexanoate [Kanagawa 1993, Kinoshita 1982, Kinoshita 1981]; N-(4-aminobutyryl)-4-aminobutyric acid + H2O -> 4-aminobutyric acid + 4-aminobutyric acid (very low activity for EII) [Fujiyama 1991]; N-(6-aminohexanoyl)-4-aminobutyric acid + H2O -> 6-aminohexanoic acid + 4-aminobutyric acid (low activity for EII) [Fujiyama 1991]; N-(6-aminohexanoyl)-6-aminohexanoate + H2O -> 6-aminohexanoate + 6-aminohexanoate (specific acitvity for EII' 0.5% that of EII) [Fujiyama 1991]; N-(6-aminohexanoyl)-8-aminooctanoic acid + H2O -> 6-aminohexanoate + 8-aminooctanoate (4fold higher activity than for N-(6-aminohexanoyl)-6-aminohexanoate for enzyme EII, EII' poorly active) [Fujiyama 1991]; N-(6-aminohexanoyl)-aniline + H2O -> 6-aminohexanoate + aniline (highest activity for enzyme EII, EII' low activity) [Fujiyama 1991]; N-(8-aminooctanoyl)-6-aminohexanoic acid + H2O -> 8-aminooctanoic acid + 6-aminohexanoic acid (low activity for enzyme EII, EII' no activity) [Fujiyama 1991]; N-(6-aminohexanoyl)-6-aminohexanoate + H2O -> 6-aminohexanoate + 6-aminohexanoate (mutant protein D181N 20fold less active, mutant D181E 200fold less active) [Hatanaka 1991]; N-6-aminohexanoate hexamer + H2O -> 6-aminohexanoate + ? [Kinoshita 1982, Kinoshita 1981]; N-6-aminohexanoate icosamer + H2O -> 6-aminohexanoate + ? (poor activity, decreasing hydrolysis with increasing polymerization number of oligomers, higher oligomers not hydrolyzed) [Kinoshita 1982, Kinoshita 1981]; nylon-6 + H2O -> ? [Negoro 2007]
Inhibitors (-) in Flavobacterium sp.: diisopropyl fluorophosphate [Kanagawa 1993]; diisopropyl fluorophosphate (inhibition at 0.37 mM) [Kinoshita 1982, Kinoshita 1981]; p-chloromercuribenzoate (inhibition at 0.013 mM) [Kinoshita 1982, Kinoshita 1981]
KM in Flavobacterium sp.: 15 mM for N-(6-aminohexanoyl)-6-aminohexanoate [Kanagawa 1993, Fujiyama 1991]; 20 mM for N-(6-aminohexanoyl)-6-aminohexanoate (for EII without mutation, substitution of Asp181 to Asn or Glu affects substrate binding) [Fujiyama 1991]; 80 mM for N-(6-aminohexanoyl)-6-aminohexanoate (mutation D181N) [Hatanaka 1991]; 220 mM for N-(6-aminohexanoyl)-6-aminohexanoate (mutation D181E) [Hatanaka 1991]; 5.9 mM for N-(6-aminohexanoyl)-6-aminohexanoate [Kinoshita 1982, Kinoshita 1981]; 6.2 mM for N-6-aminohexanoate-trimer [Kinoshita 1982, Kinoshita 1981]
kcat in Flavobacterium sp.: 19 s-1 for N-(6-aminohexanoyl)-6-aminohexanoate [Kanagawa 1993, Fujiyama 1991]; 2.6 s-1 for N-(6-aminohexanoyl)-6-aminohexanoate (single mutation D181E) [Hatanaka 1991]; 2.7 s-1 for N-(6-aminohexanoyl)-6-aminohexanoate (single mutation D181N) [Hatanaka 1991]; 8.9 s-1 for N-(6-aminohexanoyl)-6-aminohexanoate (EII without mutation) [Hatanaka 1991]; 2 s-1 for 6-aminohexanoate trimer [Kinoshita 1982, Kinoshita 1981]; 2.4 s-1 for N-(6-aminohexanoyl)-6-aminohexanoate [Kinoshita 1982, Kinoshita 1981]
Specific activity in Flavobacterium sp.: 1.4 µmol/min/mg [Fujiyama 1991]; 1.05 µmol/min/mg [Kinoshita 1982]
Localisation in Flavobacterium sp.: intracellular [Kanagawa 1993, Fujiyama 1991, Hatanaka 1991, Kinoshita 1981]
Source tissue in Flavobacterium sp.: cell culture [Kanagawa 1993, Kinoshita 1982, Kinoshita 1981]; cell culture (nylB gene, enzyme EII) [Fujiyama 1991, Hatanaka 1991]; cell culture (nylB' gene, enzyme EII') [Fujiyama 1991, Hatanaka 1991]
Variants in Flavobacterium sp.: D181E (mutant with increased Km and decreased activity) [Hatanaka 1991]; D181H [Hatanaka 1991]; D181K [Hatanaka 1991]; D181N (mutant with increased Km and decreased activity) [Hatanaka 1991]
Subunits in Flavobacterium sp.: dimer (2 * 42000, SDS-PAGE) [Kanagawa 1993, Kinoshita 1982, Kinoshita 1981]
Molecular weight in Flavobacterium sp.: 42000 Da (2 * 42000, SDS-PAGE) [Kanagawa 1993, Kinoshita 1982, Kinoshita 1981]; 84000 Da (gel filtration) [Kinoshita 1982, Kinoshita 1981]
pH optimum in Flavobacterium sp.: 9 [Kanagawa 1993]; 8.5-9.5 (same value for enzymes EII, EII') [Fujiyama 1991]; 8-9 [Kinoshita 1982, Kinoshita 1981]
Temperature optimum in Flavobacterium sp.: 40 °C [Kanagawa 1993, Kinoshita 1982, Kinoshita 1981]
pH stability in Flavobacterium sp.: 6.5-9.5 [Kinoshita 1982]
Thermal stability in Flavobacterium sp.: 50 °C (EII most heat-stable) [Fujiyama 1991]; 35 °C (stable for 1 h) [Kinoshita 1982]
Crystal structure in Flavobacterium sp.: sitting-drop vapor-diffusion method, three-dimensional structures of the complex of 6-aminohexanoate-dimer hydrolase and 6-aminohexanoate-linear dimer and the complex of S112A-mutant of 6-aminohexanoate-dimer hydrolase and 6-aminohexanoate-linear dimer [Negoro 2007]
Cloning in Flavobacterium sp.: expression in Escherichia coli [Kanagawa 1993, Fujiyama 1991, Hatanaka 1991]
Purification in Flavobacterium sp.: to homogeneity, chromatography techniques, recombinant enzyme [Kanagawa 1993, Fujiyama 1991, Hatanaka 1991]; to homogeneity, chromatography techniques, preparative gel electrophoresis [Kinoshita 1981]
Names used in Flavobacterium sp.: EII [Kanagawa 1993, Fujiyama 1991, Hatanaka 1991]; EII' [Fujiyama 1991]; Hyb-24DN [Negoro 2007]; nylon-oligomer degrading enzyme [Negoro 2007]

Protein in Arthrobacter sp.: formerly Flavobacterium sp., strain K172, enzyme form EII and cryptic enzyme form EII' [Ohki 2005, Ohki 2006, Negoro 2005]; encoded by plasmid pOAD2 [Yasuhira 2007]; studied in [Taguchi 2012]
Reaction and mechanism in Arthrobacter sp.: N-(6-aminohexanoyl)-6-aminohexanoate + H2O = 2 6-aminohexanoate (structure-function relationship) [Ohki 2005]; N-(6-aminohexanoyl)-6-aminohexanoate + H2O = 2 6-aminohexanoate (structure-function relationship, residues 370 and 181 are imporatant for enzyme activity) [Ohki 2006]; N-(6-aminohexanoyl)-6-aminohexanoate + H2O = 2 6-aminohexanoate (Ser112 is a nucleophilic catalytic residue, Asp181 and Asn226 are also required) [Negoro 2005]
Natural substrates and products in Arthrobacter sp.: N-(6-aminohexanoyl)-6-aminohexanoate + H2O -> 6-aminohexanoate (the enzyme is responsible for the degradation of nylon-6 industrial production by-products) [Ohki 2005, Ohki 2006, Negoro 2005]; N-(6-aminohexanoyl)-6-aminohexanoate + H2O -> 2 6-aminohexanoate (the enzyme is involved degradation of nylon-6) [Taguchi 2012]
Substrates and products in Arthrobacter sp.: N-(6-aminohexanoyl)-6-aminohexanoate + H2O -> 6-aminohexanoate (the enzyme hydrolyzes the linear dimer substrate) [Ohki 2005, Ohki 2006]; 4-nitrophenyl acetate + H2O -> 4-nitrophenol + acetate [Negoro 2005]; 4-nitrophenylbutyrate + H2O -> 4-nitrophenol + butyrate [Negoro 2005]; substrate specificity of EII and mutant Hyb24, no activity with D-Ala-D-Ala [Negoro 2005]; N-(6-aminohexanoyl)-6-aminohexanoate + H2O -> 6-aminohexanoate (isozyme EII' shows only about 0.5% of the activity of EII) [Negoro 2005]; 6-aminohexanoate cyclic-oligomer + H2O -> ? [Yasuhira 2007]; N-(4-nitrophenyl)-6-aminohexanamide + H2O -> 4-nitroaniline + 6-aminohexanoate [Taguchi 2012]; N-(6-aminohexanoyl)-6-aminohexanoate + H2O -> 2 6-aminohexanoate [Taguchi 2012]
KM in Arthrobacter sp.: Km for 6-aminohexanoate cyclic-oligomer: 3.7 mg/ml [Yasuhira 2007]; 0.5 mM for N-(4-nitrophenyl)-6-aminohexanamide (pH 7.3, 30°C, cell free extract) [Taguchi 2012]
Specific activity in Arthrobacter sp.: 4.16 µmol/min/mg (purified recombinant wild-type EII) [Negoro 2005]
Variants in Arthrobacter sp.: T3A/P4R/T5S/S8Q/D15G (construction of a hybrid of isozymes EII and EII', termed Hyb24, by five amino acid replacement in EII', the mutant shows the same activity as EII') [Ohki 2005, Negoro 2005]; A61V/A253T/F264C/D370Y (site-directed mutagenesis, 10fold increased activity with N-(6-aminohexanoyl)-6-aminohexanoate) [Ohki 2006]; T3A/P4R/T5S/S8Q/D15G (site-directed mutagenesis, construction of a hybrid of isozymes EII and EII', termed Hyb24, by five amino acid replacement in EII', the mutant shows the same activity as EII') [Ohki 2006]; T3A/P4R/T5S/S8Q/D15G/D370Y (site-directed mutagenesis, mutant Hyb24, by five amino acid replacement in EII' for residues of EII, plus 2 additional exchanges for EII residues leading to a 10fold increased activity with N-(6-aminohexanoyl)-6-aminohexanoate) [Ohki 2006]; T3A/P4R/T5S/S8Q/D15G/G181D (site-directed mutagenesis, mutant Hyb24, by five amino acid replacement in EII' for residues of EII, plus 2 additional exchanges for EII residues leading to a 10fold increased activity with N-(6-aminohexanoyl)-6-aminohexanoate) [Ohki 2006]; T3A/P4R/T5S/S8Q/D15G/G181D/D370Y (site-directed mutagenesis, mutant Hyb24, by five amino acid replacement in EII' for residues of EII, plus 2 additional exchanges for EII residues leading to a 100fold increased activity with N-(6-aminohexanoyl)-6-aminohexanoate) [Ohki 2006]; D181E (site-directed mutagenesis of EII, the mutant shows reduced activity compared to the wild-type enzyme) [Negoro 2005]; D181H (site-directed mutagenesis of EII, the mutant shows highly reduced activity compared to the wild-type enzyme) [Negoro 2005]; D181K (site-directed mutagenesis of EII, nearly inactive mutant) [Negoro 2005]; D181N (site-directed mutagenesis of EII, the mutant shows reduced activity compared to the wild-type enzyme) [Negoro 2005]
Subunits in Arthrobacter sp.: analysis of domain structures of EII, cryptic enzyme form EII', and EII-EII'-hybrid Hyb24 [Negoro 2005]
pH optimum in Arthrobacter sp.: 7 (assay at) [Negoro 2005]; 7 [Yasuhira 2007]
Temperature optimum in Arthrobacter sp.: 30 °C (assay at) [Negoro 2005]
Thermal stability in Arthrobacter sp.: 40 °C (30 min, stable up to) [Yasuhira 2007]
Crystal structure in Arthrobacter sp.: purified recombinant Hyb24, sitting drop vapor diffusion, 38 mg/ml protein in 20 mM phosphate, pH 7.3, and 10% glycerol, 0.02 ml of protein solution is mixed with the same volume of reservoir solution and equilibrated against 0.8 ml of reservoir solution, 10°C, 48 h, preparation of methylmercuric chloride heavy atom derivatives, X-ray diffraction structure determination and analysis at 1.75-1.8 A resolution [Ohki 2005]; purified recombinant Hyb24 by sitting drop vapor diffusion from 0.1 M MES, pH 6.5, 2.02.2 M ammonium sulfate, 0.10.2 M lithium sulfate, at 10°C, 2 ml of sample mixed with 2 ml of reservoir solution, preparation of HgCl2 heavy atom derivatives, X-ray diffraction structure determination and analysis at 1.8 A resolution [Negoro 2005]
Cloning in Arthrobacter sp.: nylB24 gene, expression of the His-tagged EII-EII'-hybrid Hyb24 in Escherichia coli strain KP3998 [Ohki 2005, Ohki 2006]; expression of the His-tagged EII and the EII-EII'-hybrid Hyb24 in Escherichia coli strains JM109 and KP3998, respectively [Negoro 2005]; expression in Escherichia coli [Taguchi 2012]
Purification in Arthrobacter sp.: recombinant His-tagged EII-EII'-hybrid Hyb24 from Escherichia coli strain KP3998 by anion exchange chromatography, gel filtration, and again anion exchange chromatography, to homogeneity [Ohki 2005]; recombinant His-tagged EII from Escherichia coli strain by nickel affinity chromatography, recombinant EII-EII'-hybrid Hyb24 from Escherichia coli strain KP3998 by anion exchange chromatography, gel filtration, and again anion exchange chromatography, both enzymes to homogeneity [Negoro 2005]
Names used in Arthrobacter sp.: nylon oligomer hydrolase [Negoro 2005]; 6-aminohexanoate oligomer hydrolase [Yasuhira 2007]; NylCP2 [Yasuhira 2007]; NylB [Taguchi 2012]

Protein in Paenarthrobacter ureafaciens: nylB (P07061) (i.e. Flavobacterium sp. K172) [akehara 2018, Negoro 2016, Ando 2015]
Natural substrates and products in Paenarthrobacter ureafaciens: 6-aminohexanoate dimer + H2O -> 2 6-aminohexanoate (the enzyme hydrolyzes the Ahx oligomers by an exo-type mechanism) [akehara 2018]; 6-aminohexanoate dimer + H2O -> 2 6-aminohexanoate [Negoro 2016]
Substrates and products in Paenarthrobacter ureafaciens: 6-aminohexanoate dimer + H2O -> 2 6-aminohexanoate [akehara 2018]; enzyme 6-aminohexanoate-dimer hydrolase catalyzes amide synthesis. The yield of this reverse reaction in 90% t-butyl alcohol varies drastically when enzyme mutants with substitutions of several amino acids located at the entrance of the catalytic cleft are used. The shift of the internal equilibrium between the enzyme-substrate complex and enzyme-product complex by the water-excluding effect alters the rate of the forward and reverse reactions. The local hydrophobic environment potentially provides a reaction center suitable for efficient amide synthesis [Negoro 2016]
KM in Paenarthrobacter ureafaciens: Michaelis-Menten kinetics, kinetic study of wild-type and mutant enzymes [Negoro 2016]; 1.9 mM for 6-aminohexanoate dimer (pH 7.3, 30°C, recombinant Hyb-24DNY mutant R187A, hydrolysis in 90% t-butyl alcohol) [Negoro 2016]; 2.1 mM for 6-aminohexanoate dimer (pH 7.3, 30°C, recombinant enzyme Hyb-24DNY, hydrolysis in 90% t-butyl alcohol) [Negoro 2016]; 2.2 mM for 6-aminohexanoate dimer (pH 7.3, 30°C, recombinant Hyb-24DNY mutant R187S, hydrolysis in 90% t-butyl alcohol) [Negoro 2016]; 2.6 mM for 6-aminohexanoate dimer (pH 7.3, 30°C, recombinant Hyb-24DNY mutant R187G, hydrolysis in 90% t-butyl alcohol) [Negoro 2016]
kcat in Paenarthrobacter ureafaciens: 0.29 s-1 for 6-aminohexanoate dimer (pH 7.3, 30°C, recombinant Hyb-24DNY mutant R187A, hydrolysis in 90% t-butyl alcohol) [Negoro 2016]; 0.63 s-1 for 6-aminohexanoate dimer (pH 7.3, 30°C, recombinant Hyb-24DNY mutant R187S, hydrolysis in 90% t-butyl alcohol) [Negoro 2016]; 0.91 s-1 for 6-aminohexanoate dimer (pH 7.3, 30°C, recombinant Hyb-24DNY mutant R187G, hydrolysis in 90% t-butyl alcohol) [Negoro 2016]; 1.17 s-1 for 6-aminohexanoate dimer (pH 7.3, 30°C, recombinant enzyme Hyb-24DNY, hydrolysis in 90% t-butyl alcohol) [Negoro 2016]
kcat/KM in Paenarthrobacter ureafaciens: 0.153 mM-1 s-1 for 6-aminohexanoate dimer (pH 7.3, 30°C, recombinant Hyb-24DNY mutant R187A, hydrolysis in 90% t-butyl alcohol) [Negoro 2016]; 0.286 mM-1 s-1 for 6-aminohexanoate dimer (pH 7.3, 30°C, recombinant Hyb-24DNY mutant R187S, hydrolysis in 90% t-butyl alcohol) [Negoro 2016]; 0.35 mM-1 s-1 for 6-aminohexanoate dimer (pH 7.3, 30°C, recombinant Hyb-24DNY mutant R187G, hydrolysis in 90% t-butyl alcohol) [Negoro 2016]; 0.557 mM-1 s-1 for 6-aminohexanoate dimer (pH 7.3, 30°C, recombinant enzyme Hyb-24DNY, hydrolysis in 90% t-butyl alcohol) [Negoro 2016]
Function in Paenarthrobacter ureafaciens: evolution (Ahx dimer hydrolase (NylB), a member of the penicillin-recognizing family of serine-reactive hydrolases) [akehara 2018]; metabolism (enzymatic degradation of 6-aminohexanoate and its oligomers in Arthrobacter sp. KI7 by the Nyl enzymes. A 6-aminohexanoate oligomer is converted to adipate, pathway overview. 6-Aminohexanoate oligomers are almost completely converted to the monomers (Ahx) by the three nylon oligomer-degrading enzymes, NylA, NylB, and NylC. 6-Aminohexanoate aminotransferase (NylD1) catalyzes the reaction of 6-aminohexanoate to adipate semialdehyde using alpha-oxoglutarate, pyruvate, and glyoxylate as amino acceptors, generating glutamate, alanine, and glycine, respectively. The reaction requires pyridoxal phosphate as a cofactor. For further metabolism, adipate semialdehyde dehydrogenase (NylE1) catalyzes the oxidative reaction of adipate semialdehyde to adipate using NADP+ as a cofactor) [akehara 2018]; enzyme Ahx dimer hydrolase hydrolyzes the Ahx oligomers by an exo-type mechanism [akehara 2018]; evolution (6-aminohexanoate-dimer hydrolase (NylB) and NylB' carboxylesterase (88% homologous to NylB) are members of the penicillin-recognizing family of serine-reactive hydrolases. The NylB and NylB' utilize Ser112-Lys115-Tyr215 as catalytic triad, and catalyze the hydrolytic reaction of the Ahx-linear dimer (Ald)) [Negoro 2016]; malfunction (the yield of this reverse reaction in 90% t-butyl alcohol vaies drastically when enzyme mutants with substitutions of several amino acids located at the entrance of the catalytic cleft are used) [Negoro 2016]; residues Ser112, Lys115, and Tyr215 form the catalytic triad of enzyme NylB [Negoro 2016]; hydration effects on enzyme-substrate complex of nylon oligomer hydrolase, inter-fragment interaction energy study by the fragment molecular orbital method, overview. Interactions between the substrate, 6-aminohexanoate linear dimer (ALD), and the amino acid residues, such as Asp181, Ser112, and Ile 345, which are regarded as important for enzyme-substrate complex formation by NylB.The direct interaction between ALD and NylB is weakens by hydration, because water molecules cause charge translation or polarisation of ALD or each amino acid residue. But including the interaction energy between ALD and water molecules greatly stabilises this complex. These results indicate the importance of the hydration effects in enzyme-substrate complex formation, quantitative analysis [Ando 2015]
Variants in Paenarthrobacter ureafaciens: A61V/A124V/R187S/F264C/G291R/G338A/D370Y (site-directed mutagenesis) [Negoro 2016]; G181D/H266N (construction of NylB mutant enzyme Hyb-24DN, the activity in Hyb-24 is enhanced 150fold by the two substitutions, where Asp181-COO- stabilizes the substrate binding by electrostatic interactions with Ald-NH3+, and Asn266 cooperatively improves the electrostatic environment with Asp181) [Negoro 2016]; construction of chimeric NylB/NylB' mutants Hyb-24DN and Hyb-24DNY. A NylB/NylB' hybrid enzyme Hyb-24 (NylB' containing T3A-P4R-T5S-S8Q-D15G substitutions) has about 0.5% of the NylB level of Ald-hydrolytic activity. Surface structure of the entrance of the catalytic cleft of the Hyb-24DNY and its mutant enzymes, wild-type and mutant kinetics, detailed overview [Negoro 2016]; R187A (site-directed mutagenesis, the substitution in the parental Hyb-24DNY decreases the specific activity (initial reaction rate) of synthesis to 37% of the level of Hyb-24DNY) [Negoro 2016]; R187G (site-directed mutagenesis, the substitution in the parental Hyb-24DNY decreases the specific activity (initial reaction rate) of synthesis to 15% of the level of Hyb-24DNY) [Negoro 2016]; R187S (site-directed mutagenesis, the substitution in the parental Hyb-24DNY decreases the specific activity (initial reaction rate) of synthesis to 24% of the level of Hyb-24DNY) [Negoro 2016]; R187S/F264C/D370Y (site-directed mutagenesis, the substitutions also enhance the Ald-hydrolytic activity 80fold over the parental Hyb-24 enzyme. The directly evolved enzyme (Hyb-S4M94) possesses almost no Ald-synthetic activity, although it possesses high levels of the hydrolytic activity even in 90% t-butyl alcohol. In this mutant enzyme, the R187S/F264C substitutions stabilizes the binding at the N-terminal region of Ald, while D370Y substitution stabilizes the binding at the C-terminal region of Ald) [Negoro 2016]
pH optimum in Paenarthrobacter ureafaciens: 7.3 (assay at) [Negoro 2016]
Temperature optimum in Paenarthrobacter ureafaciens: 30 °C (assay at) [Negoro 2016]
Crystal structure in Paenarthrobacter ureafaciens: purified wild-type and mutant (Hyb-24DNY-G187A112, Hyb-24DNY-S187A112, or Hyb-24DNY-A187A112) enzymes free or in complexes with 6-aminohexanoate, X-ray diffraction structure determination and analysis [Negoro 2016]
Names used in Paenarthrobacter ureafaciens: 6-aminohexanoate dimer hydrolase [akehara 2018]; Ahx dimer hydrolase [akehara 2018]; NylB [akehara 2018, Negoro 2016, Ando 2015]; 6-aminohexanoate-dimer hydrolase [Negoro 2016]; Hyb-24 [Negoro 2016]; nylon oligomer hydrolase [Ando 2015]

Protein in Pseudomonas sp.: studied in [Kanagawa 1993, Taguchi 2012]
Natural substrates and products in Pseudomonas sp.: N-(6-aminohexanoyl)-6-aminohexanoate + H2O -> 2 6-aminohexanoate (the enzyme is involved degradation of nylon-6) [Taguchi 2012]
Substrates and products in Pseudomonas sp.: N-(6-aminohexanoyl)-6-aminohexanoate + H2O -> 6-aminohexanoate + 6-aminohexanoate [Kanagawa 1993]; N-6-aminohexanoate pentamer + H2O -> 6-aminohexanoate + ? [Kanagawa 1993]; N-6-aminohexanoate tetramer + H2O -> 6-aminohexanoate + N-6-aminohexanoate trimer (highest relative activity; product: major products, the trimer is subsequently subjected to hydrolysis, digests exogenously linear oligomers from the N-terminus as monomeric units) [Kanagawa 1993]; N-6-aminohexanoate trimer + H2O -> 6-aminohexanoate + N-(6-aminohexanoyl)-6-aminohexanoate [Kanagawa 1993]; N-(4-nitrophenyl)-6-aminohexanamide + H2O -> 4-nitroaniline + 6-aminohexanoate [Taguchi 2012]; N-(6-aminohexanoyl)-6-aminohexanoate + H2O -> 2 6-aminohexanoate [Taguchi 2012]
Inhibitors (-) in Pseudomonas sp.: diisopropyl fluorophosphate (80% inhibition at 1 mM) [Kanagawa 1993]
KM in Pseudomonas sp.: 0.6 mM for N-(6-aminohexanoyl)-6-aminohexanoate [Kanagawa 1993]; 2 mM for N-(4-nitrophenyl)-6-aminohexanamide (pH 7.3, 30°C, cell free extract) [Taguchi 2012]
kcat in Pseudomonas sp.: 9.2 s-1 for N-(6-aminohexanoyl)-6-aminohexanoate [Kanagawa 1993]
Specific activity in Pseudomonas sp.: 2.7 µmol/min/mg (purified from parental strain) [Kanagawa 1993]; 4 µmol/min/mg (purified from cloned Escherichia coli strain) [Kanagawa 1993]
Localisation in Pseudomonas sp.: intracellular [Kanagawa 1993]
Source tissue in Pseudomonas sp.: cell culture [Kanagawa 1993]
Subunits in Pseudomonas sp.: dimer (2 * 42000, SDS-PAGE) [Kanagawa 1993]
Molecular weight in Pseudomonas sp.: 42000 Da (2 * 42000, SDS-PAGE) [Kanagawa 1993]; 76000 Da (gel filtration) [Kanagawa 1993]
pH optimum in Pseudomonas sp.: 7.5 [Kanagawa 1993]
Temperature optimum in Pseudomonas sp.: 48 °C [Kanagawa 1993]
pH stability in Pseudomonas sp.: 6.8-8.5 (stable within) [Kanagawa 1993]
Thermal stability in Pseudomonas sp.: 45 °C (stable up to) [Kanagawa 1993]
Cloning in Pseudomonas sp.: expression in Escherichia coli [Kanagawa 1993, Taguchi 2012]
Purification in Pseudomonas sp.: to homogeneity, chromatography techniques, recombinant enzyme [Kanagawa 1993]
Names used in Pseudomonas sp.: EII [Kanagawa 1993]; NylB [Taguchi 2012]

Protein in Flavobacterium sp. KI72: studied in [Kanagawa 1993, Fujiyama 1991, Hatanaka 1991, Kinoshita 1982, Kinoshita 1981]
Substrates and products in Flavobacterium sp. KI72: N-(6-aminohexanoyl)-6-aminohexanoate + H2O -> 6-aminohexanoate + 6-aminohexanoate [Kanagawa 1993, Kinoshita 1982, Kinoshita 1981]; N-6-aminohexanoate pentamer + H2O -> 6-aminohexanoate + ? [Kanagawa 1993, Kinoshita 1982, Kinoshita 1981]; N-6-aminohexanoate tetramer + H2O -> 6-aminohexanoate + N-6-aminohexanoate trimer [Kanagawa 1993, Kinoshita 1982, Kinoshita 1981]; N-6-aminohexanoate trimer + H2O -> 6-aminohexanoate + N-(6-aminohexanoyl)-6-aminohexanoate [Kanagawa 1993, Kinoshita 1982, Kinoshita 1981]; N-(4-aminobutyryl)-4-aminobutyric acid + H2O -> 4-aminobutyric acid + 4-aminobutyric acid (very low activity for EII) [Fujiyama 1991]; N-(6-aminohexanoyl)-4-aminobutyric acid + H2O -> 6-aminohexanoic acid + 4-aminobutyric acid (low activity for EII) [Fujiyama 1991]; N-(6-aminohexanoyl)-6-aminohexanoate + H2O -> 6-aminohexanoate + 6-aminohexanoate (specific acitvity for EII' 0.5% that of EII) [Fujiyama 1991]; N-(6-aminohexanoyl)-8-aminooctanoic acid + H2O -> 6-aminohexanoate + 8-aminooctanoate (4fold higher activity than for N-(6-aminohexanoyl)-6-aminohexanoate for enzyme EII, EII' poorly active) [Fujiyama 1991]; N-(6-aminohexanoyl)-aniline + H2O -> 6-aminohexanoate + aniline (highest activity for enzyme EII, EII' low activity) [Fujiyama 1991]; N-(6-aminohexanoyl)-6-aminohexanoate + H2O -> 6-aminohexanoate + 6-aminohexanoate (mutant protein D181N 20fold less active, mutant D181E 200fold less active) [Hatanaka 1991]; N-6-aminohexanoate hexamer + H2O -> 6-aminohexanoate + ? [Kinoshita 1982, Kinoshita 1981]

Protein in Pseudomonas sp. NK87: studied in [Kanagawa 1993, Taguchi 2012]
Natural substrates and products in Pseudomonas sp. NK87: N-(6-aminohexanoyl)-6-aminohexanoate + H2O -> 2 6-aminohexanoate (the enzyme is involved degradation of nylon-6) [Taguchi 2012]
Substrates and products in Pseudomonas sp. NK87: N-(6-aminohexanoyl)-6-aminohexanoate + H2O -> 6-aminohexanoate + 6-aminohexanoate [Kanagawa 1993]; N-6-aminohexanoate pentamer + H2O -> 6-aminohexanoate + ? [Kanagawa 1993]; N-6-aminohexanoate tetramer + H2O -> 6-aminohexanoate + N-6-aminohexanoate trimer (highest relative activity; product: major products, the trimer is subsequently subjected to hydrolysis, digests exogenously linear oligomers from the N-terminus as monomeric units) [Kanagawa 1993]; N-6-aminohexanoate trimer + H2O -> 6-aminohexanoate + N-(6-aminohexanoyl)-6-aminohexanoate [Kanagawa 1993]; N-(4-nitrophenyl)-6-aminohexanamide + H2O -> 4-nitroaniline + 6-aminohexanoate [Taguchi 2012]; N-(6-aminohexanoyl)-6-aminohexanoate + H2O -> 2 6-aminohexanoate [Taguchi 2012]

Protein in Agromyces sp.: studied in [Yasuhira 2007]
Substrates and products in Agromyces sp.: 6-aminohexanoate cyclic-oligomer + H2O -> ? [Yasuhira 2007]
KM in Agromyces sp.: Km for 6-aminohexanoate cyclic-oligomer: 0.49 mg/ml [Yasuhira 2007]
pH optimum in Agromyces sp.: 7.5 [Yasuhira 2007]
Thermal stability in Agromyces sp.: 55 °C (30 min, enzyme retains 90% of its activity) [Yasuhira 2007]
Names used in Agromyces sp.: 6-aminohexanoate oligomer hydrolase [Yasuhira 2007]; NylCA [Yasuhira 2007]

Protein in Kocuria sp.: studied in [Yasuhira 2007]
Substrates and products in Kocuria sp.: 6-aminohexanoate cyclic-oligomer + H2O -> ? [Yasuhira 2007]
KM in Kocuria sp.: Km for 6-aminohexanoate cyclic-oligomer: 0.44 mg/ml [Yasuhira 2007]
pH optimum in Kocuria sp.: 8 [Yasuhira 2007]
Thermal stability in Kocuria sp.: 60 °C (30 min, enzyme retains 90% of its activity) [Yasuhira 2007]
Names used in Kocuria sp.: 6-aminohexanoate oligomer hydrolase [Yasuhira 2007]; NylCK [Yasuhira 2007]

Substrates and products in Flavobacterium sp. KI-72: N-(6-aminohexanoyl)-6-aminohexanoate + H2O -> 6-aminohexanoate + 6-aminohexanoate [Kinoshita 1982]; N-6-aminohexanoate hexamer + H2O -> 6-aminohexanoate + ? [Kinoshita 1982]; N-6-aminohexanoate pentamer + H2O -> 6-aminohexanoate + ? [Kinoshita 1982]; N-6-aminohexanoate tetramer + H2O -> 6-aminohexanoate + N-6-aminohexanoate trimer [Kinoshita 1982]; N-6-aminohexanoate trimer + H2O -> 6-aminohexanoate + N-(6-aminohexanoyl)-6-aminohexanoate [Kinoshita 1982]

Protein in Arthrobacter sp. KI72: studied in [Taguchi 2012]
Natural substrates and products in Arthrobacter sp. KI72: N-(6-aminohexanoyl)-6-aminohexanoate + H2O -> 2 6-aminohexanoate (the enzyme is involved degradation of nylon-6) [Taguchi 2012]
Substrates and products in Arthrobacter sp. KI72: N-(4-nitrophenyl)-6-aminohexanamide + H2O -> 4-nitroaniline + 6-aminohexanoate [Taguchi 2012]; N-(6-aminohexanoyl)-6-aminohexanoate + H2O -> 2 6-aminohexanoate [Taguchi 2012]

References:
[Kanagawa 1993] Kanagawa, K.; Oishi, M.; Negoro, S.; Urabe, I.; Okada, H. Characterization of the 6-aminohexanoate-dimer hydrolase from Pseudomonas sp. NK87 (1993), J. Gen. Microbiol., 139, 787-795.
[Fujiyama 1991] Fujiyama, K.; Zhang, Y.Z.; Negoro, S.; Urabe, I.; Okada, H. Characterization of hybrid enzymes between 6-aminohexanoate-dimer hydrolase and its analogues protein (1991), J. Ferment. Bioeng., 71, 298-302.
[Hatanaka 1991] Hatanaka, H.S.; Fujiyama, K.; Negoro, S.; Urabe, I.; Okada, H. Alteration of catalytic function of 6-aminohexanoate-dimer hydrolase by site-directed mutagenesis (1991), J. Ferment. Bioeng., 71, 191-193.
[Kinoshita 1982] Kinoshita, S. Microbial degradation of 6-aminohexanoic acid cyclic dimer and its enzymes (1982), Hakko Kogaku Kaishi, 60, 363-375.
[Kinoshita 1981] Kinoshita, S.; Terada, T.; Taniguchi, T.; Takene, Y.; Masuda, S. Purification and characterization of 6-aminohexanoic acid-oligomer hydrolase of Flavobacterium sp. KI72 (1981), Eur. J. Biochem., 116, 547-551.
[Ohki 2005] Ohki, T.; Mizuno, N.; Shibata, N.; Takeo, M.; Negoro, S.; Higuchi, Y. Crystallization and X-ray diffraction analysis of 6-aminohexanoate-dimer hydrolase from Arthrobacter sp. KI72 (2005), Acta Crystallogr. Sect. F, 61, 928-930.
[Ohki 2006] Ohki, T.; Wakitani, Y.; Takeo, M.; Yasuhira, K.; Shibata, N.; Higuchi, Y.; Negoro, S. Mutational analysis of 6-aminohexanoate-dimer hydrolase: relationship between nylon oligomer hydrolytic and esterolytic activities (2006), FEBS Lett., 580, 5054-5058.
[Negoro 2005] Negoro, S.; Ohki, T.; Shibata, N.; Mizuno, N.; Wakitani, Y.; Tsurukame, J.; Matsumoto, K.; Kawamoto, I.; Takeo, M.; Higuchi, Y. X-ray crystallographic analysis of 6-aminohexanoate-dimer hydrolase: molecular basis for the birth of a nylon oligomer-degrading enzyme (2005), J. Biol. Chem., 280, 39644-39652.
[Yasuhira 2007] Yasuhira, K.; Tanaka, Y.; Shibata, H.; Kawashima, Y.; Ohara, A.; Kato, D.; Takeo, M.; Negoro, S. 6-Aminohexanoate oligomer hydrolases from the alkalophilic bacteria Agromyces sp. strain KY5R and Kocuria sp. strain KY2 (2007), Appl. Environ. Microbiol., 73, 7099-7102.
[Negoro 2007] Negoro, S.; Ohki, T.; Shibata, N.; Sasa, K.; Hayashi, H.; Nakano, H.; Yasuhira, K.; Kato, D.; Takeo, M.; Higuchi, Y. Nylon-oligomer degrading enzyme/substrate complex: catalytic mechanism of 6-aminohexanoate-dimer hydrolase (2007), J. Mol. Biol., 370, 142-156.
[Taguchi 2012] Taguchi, H.; Wakamatsu, M.; Aso, K.; Ono, S.; Shin, T.; Akamatsu, T. A simple assay for 6-aminohexanoate-oligomer-hydrolase using N-(4-nitrophenyl)-6-aminohexanamide (2012), J. Biosci. Bioeng., 114, 586-588.
[akehara 2018] akehara, I.; Fujii, T.; Tanimoto, Y.; Kato, D.I.; Takeo, M.; Negoro, S. Metabolic pathway of 6-aminohexanoate in the nylon oligomer-degrading bacterium Arthrobacter sp. KI72 identification of the enzymes responsible for the conversion of 6-aminohexanoate to adipate (2018), Appl. Microbiol. Biotechnol., 102, 801-814 .
[Negoro 2016] Negoro, S.; Kawashima, Y.; Shibata, N.; Kobayashi, T.; Baba, T.; Lee, Y.H.; Kamiya, K.; Shigeta, Y.; Nagai, K.; Takehara, I.; Kato, D.; Takeo, M.; Higuchi, Y. Mutations affecting the internal equilibrium of the reaction catalyzed by 6-aminohexanoate-dimer hydrolase (2016), FEBS Lett., 590, 3133-3143 .
[Ando 2015] Ando, H.; Shigeta, Y.; Baba, T.; Watanabe, C.; Okiyama, Y.; Mochizuki, Y.; Nakano, M. Hydration effects on enzyme-substrate complex of nylon oligomer hydrolase inter-fragment interaction energy study by the fragment molecular orbital method (2015), Mol. Phys., 113, 319-326 .